diethyl phthalate
Pimephales promelas, Comparative Toxicogenomics Database, MeSH C007379

Diethyl phthalate results in increased expression of mRNA:
- CYP2K19 (PMID 23220035)
